Curated chemical-gene interactions, Comparative Toxicogenomics Database
Organism: Mus musculus

The compound results in increased expression of mRNA:
- Mt1 (PMID 24068621)

Interactions in context:
- Dietary Fats promotes the reaction [[the compound co-treated with Vehicle Emissions] results in increased expression of AGT protein] (PMID 31132127)
- [the compound co-treated with Vehicle Emissions] results in increased expression of AGT protein (PMID 31132127)
- Dietary Fats promotes the reaction [[the compound co-treated with Vehicle Emissions] results in increased expression of AGTR1A protein] (PMID 31132127)
- [the compound co-treated with Vehicle Emissions] results in increased expression of AGTR1A protein (PMID 31132127)
- Dietary Fats promotes the reaction [[the compound co-treated with Vehicle Emissions] results in decreased expression of AHR mRNA] (PMID 31132127)
- Dietary Fats promotes the reaction [[the compound co-treated with Vehicle Emissions] results in decreased expression of CLDN5 protein] (PMID 31132127)
- [the compound co-treated with Vehicle Emissions] results in decreased expression of CLDN5 protein (PMID 31132127)
- Dietary Fats promotes the reaction [[the compound co-treated with Vehicle Emissions] results in decreased expression of GPX1 mRNA] (PMID 31132127)
- [Diethylnitrosamine co-treated with the compound] results in decreased expression of IGF2R protein (PMID 8824503)
- Dietary Fats promotes the reaction [[the compound co-treated with Vehicle Emissions] results in increased secretion of IL6 protein] (PMID 31132127)
- Dietary Fats promotes the reaction [[the compound co-treated with Vehicle Emissions] results in decreased expression of OCLN protein] (PMID 31132127)
- [the compound co-treated with Vehicle Emissions] results in decreased expression of OCLN protein (PMID 31132127)
- Dietary Fats promotes the reaction [[the compound co-treated with Vehicle Emissions] results in increased secretion of TGFB1 protein] (PMID 31132127)
- [Diethylnitrosamine co-treated with the compound] results in decreased expression of TGFB1 protein (PMID 8824503)

Effects on cell and tissue processes:
- Dietary Fats promotes the reaction [[the compound co-treated with Vehicle Emissions] affects regulation of blood-brain barrier permeability], in Blood-Brain Barrier, Endothelial Cells, Astrocytes, Cells, Cultured (PMID 31132127)
- [the compound co-treated with Vehicle Emissions] affects regulation of blood-brain barrier permeability, in Blood-Brain Barrier, Cells, Cultured (PMID 31132127)
- Losartan inhibits the reaction [Dietary Fats promotes the reaction [[the compound co-treated with Vehicle Emissions] affects regulation of blood-brain barrier permeability]], in Blood-Brain Barrier, Endothelial Cells, Astrocytes, Cells, Cultured (PMID 31132127)

Compound: Gasoline (MeSH D005742)
